Caption: The fragmentation pathways of galloylglucoses in negative ion mode ESI‐MS. GG, galloylglucose
Paper: Mass Spectrometry‐Based Applications in Tannin Analytics: From Qualitative and Quantitative Analyses to Biological Activity. Marica T. Engström, et al. Mass Spectrom Rev. 2025 Nov 27;45(1). PMC12706721, F10
Pathway figure: Fragmentation pathways of galloylglucoses in negative ion mode ESI‐MS
